Reaction: L-methionine S-oxide + Thioredoxin = Thioredoxin disulfide + L-methionine + H2O
Mass and charge balanced.
Compounds:
- L-methionine S-oxide (MNXM1364200; chebi:17016), C5H11NO3S, charge 0, SMILES CS(=O)CC[C@H](N)C(=O)O
- Thioredoxin (MNXM741334; keggC:C00342), C10H14N4O4S2*4, charge 0, SMILES [*]N[C@@H](CS)C(=O)N[C@@H]([*])C(=O)N[C@@H]([*])C(=O)N[C@@H](CS)C([*])=O
- Thioredoxin disulfide (MNXM729077; keggC:C00343), C10H12N4O4S2*4, charge 0, SMILES [*]N[C@H]1CSSC[C@@H](C([*])=O)NC(=O)[C@H]([*])NC(=O)[C@H]([*])NC1=O
- L-methionine (MNXM738804; chebi:57844), C5H11NO2S, charge 0, SMILES CSCC[C@H]([NH3+])C(=O)[O-]
- H2O (WATER; mnx:WATER), H2O, charge 0, SMILES [H]O[H]

The same reaction in each source database:
- KEGG: L-Methionine + Thioredoxin disulfide + H2O <=> L-Methionine S-oxide + Thioredoxin

Names: L-methionine:oxidized-thioredoxin S-oxidoreductase; L-methionine (S)-S-oxide reductase; L-methionine (R)-S-oxide reductase
EC numbers: 1.8.4.13 (L-methionine (S)-S-oxide reductase); 1.8.4.14 (L-methionine (R)-S-oxide reductase)
Source identifiers: KEGG R02025
MetaNetX MNXR145592
